Inorganic polyphosphates metabolism in Pseudomonas putida KT2440
Subsystem of iJN1463, a genome-scale metabolic model of Pseudomonas putida KT2440. It holds 7 reactions and 4 genes.

- H2O + Diphosphate => H+ + 2 Phosphate in the cytosol. Inorganic diphosphatase (EC 3.6.1.1), encoded by ppa or surE or ppx.
- ATP + Diphosphate <=> ADP + Inorganic triphosphate in the cytosol. Polyphosphate kinase, encoded by ppk.
- H2O + Inorganic triphosphate => H+ + Phosphate + Diphosphate in the cytosol. Inorganic triphosphatase (EC 3.6.1.25), encoded by ppx.
- 47 ATP + Inorganic triphosphate <=> 47 ADP + Polyphosphate 50 in the cytosol. Polyphosphate kinase  PolyP synthesis, encoded by ppk.
- 47 GDP + Polyphosphate 50 => 47 GTP + Inorganic triphosphate in the cytosol. Polyphosphate utilization  GDP dependent, encoded by ppk.
- ATP + Phosphate <=> ADP + Diphosphate in the cytosol. Polyphosphate kinase, encoded by ppk.
- H2O + Diphosphate => 2 Phosphate in the cytosol. Inorganic diphosphatase, encoded by ppa.